(R)-pantothenate biosynthesis in Neisseria meningitidis serogroup A / serotype 4A (strain DSM 15465 / Z2491)

Class: Cofactor biosynthesis

Sub-pathway: (R)-pantoate from 3-methyl-2-oxobutanoate
Step 1 of 2: 3-methyl-2-oxobutanoate hydroxymethyltransferase, gene panB (NMA1088), UniProt Q9JUY0, EC 2.1.2.11
  (6R)-5,10-methylene-5,6,7,8-tetrahydrofolate + 3-methyl-2-oxobutanoate + H2O = 2-dehydropantoate + (6S)-5,6,7,8-tetrahydrofolate [RHEA:11824]
  Cofactors: Mg(2+)
  Location: Cytoplasm
  Function: Catalyzes the reversible reaction in which hydroxymethyl group from 5,10-methylenetetrahydrofolate is transferred onto alpha-ketoisovalerate to form ketopantoate.
  Evidence for the pathway: by sequence model

Sub-pathway: beta-alanine from L-aspartate
Step 1 of 1: Aspartate 1-decarboxylase, gene panD (NMA1492), UniProt Q9JU49, EC 4.1.1.11
  L-aspartate + H(+) = beta-alanine + CO2 [RHEA:19497]
  Cofactors: pyruvate
  Location: Cytoplasm
  Function: Catalyzes the pyruvoyl-dependent decarboxylation of aspartate to produce beta-alanine.
  Evidence for the pathway: by sequence model

Sub-pathway: (R)-pantothenate from (R)-pantoate and beta-alanine
Step 1 of 1: Pantothenate synthetase, gene panC (NMA1089), UniProt P57035, EC 6.3.2.1
  (R)-pantoate + beta-alanine + ATP = (R)-pantothenate + AMP + diphosphate + H(+) [RHEA:10912]
  Location: Cytoplasm
  Function: Catalyzes the condensation of pantoate with beta-alanine in an ATP-dependent reaction via a pantoyl-adenylate intermediate.
  Evidence for the pathway: by sequence model
